A compound

Properties:
- Formula: C17H12O7
- Exact mass: 328.0583
- Mol weight: 328.27
- Type: PK

Reactions:
- Aflatoxin B1 + Oxygen + NADPH + H+ <=> this compound + H2O + NADP+ (R09405, EC 1.14.14.1)
- this compound + Oxygen + NADPH + H+ <=> Aflatoxin-M1-8,9-epoxide + H2O + NADP+ (R09406, EC 1.14.14.1)

Pathways:
- Metabolism of xenobiotics by cytochrome P450 (map00980)

Classification:
- Lipids > PK  Polyketides > PK10 Aflatoxins and related substances
- Natural toxins > Fungal toxins > Mycotoxins > Aflatoxins

Name of this compound: Aflatoxin M1
KEGG compound C16756

Cross-references:
- CAS: 6795-23-9
- PubChem: 96023280
- KNApSAcK: C00023620
- NIKKAJI: J5.140C
